MNXR159808: reaction in the MetaNetX namespace

Reaction: Glutaryl-CoA + NADH + CO2 = 2-oxoadipate + CoA + NAD(+)
Not balanced or not checked.
Compounds:
- Glutaryl-CoA (MNXM1092999; biggM:gcoa)
- NADH (MNXM10; chebi:57945), C21H27N7O14P2, charge -2, SMILES NC(=O)C1=CN([C@@H]2O[C@H](COP(=O)([O-])OP(=O)([O-])OC[C@H]3O[C@@H](N4C=NC5=C4N=CN=C5N)[C@H](O)[C@@H]3O)[C@@H](O)[C@H]2O)C=CC1
- CO2 (MNXM13; chebi:16526), CO2, charge 0, SMILES O=C=O
- 2-oxoadipate (MNXM263; chebi:57499), C6H6O5, charge -2, SMILES O=C([O-])CCCC(=O)C(=O)[O-]
- CoA (MNXM727276; chebi:57287), C21H32N7O16P3S, charge -4, SMILES CC(C)(COP(=O)([O-])OP(=O)([O-])OC[C@H]1O[C@@H](N2C=NC3=C2N=CN=C3N)[C@H](O)[C@@H]1OP(=O)([O-])[O-])[C@@H](O)C(=O)NCCC(=O)NCCS
- NAD(+) (MNXM8; chebi:57540), C21H26N7O14P2, charge -1, SMILES NC(=O)C1=CC=C[N+]([C@@H]2O[C@H](COP(=O)([O-])OP(=O)([O-])OC[C@H]3O[C@@H](N4C=NC5=C4N=CN=C5N)[C@H](O)[C@@H]3O)[C@@H](O)[C@H]2O)=C1

The same reaction in each source database:
- BiGG O2XOADOX: CO2 CO2 + Nicotinamide adenine dinucleotide - reduced + Glutaryl-CoA = Coenzyme A + 5 H+ + Nicotinamide adenine dinucleotide + 2 Oxoadipate C6H6O5
